# Syntaxin-1A (gene STX1A, UniProt P32851, HMDBP14645); also called Neuron-specific antigen HPC-1, Synaptotagmin-associated 35 kDa protein, P35A

Organism: Rattus norvegicus
Specific function: Plays an essential role in hormone and neurotransmitter calcium-dependent exocytosis and endocytosis (PubMed:7901002, PubMed:17301173, PubMed:18167541, PubMed:20484665, PubMed:22411134, PubMed:28813412). Part of the SNARE (Soluble NSF Attachment Receptor) complex composed of SNAP25, STX1A and VAMP2 which mediates the fusion of synaptic vesicles with the presynaptic plasma membrane (PubMed:14665625, PubMed:16888141, PubMed:19571812). STX1A and SNAP25 are localized on the plasma membrane while VAMP2 resides in synaptic vesicles. The pairing of the three SNAREs from the N-terminal SNARE motifs to the C-terminal anchors leads to the formation of the SNARE complex, which brings membranes into close proximity and results in final fusion (PubMed:14665625, PubMed:16888141, PubMed:19571812). Participates in the calcium-dependent regulation of acrosomal exocytosis in sperm (By similarity). Plays also an important role in the exocytosis of hormones such as insulin or glucagon-like peptide 1 (GLP-1) (By similarity).
Domains: SNARE (PF05739), Syntaxin (PF00804)

## Pathways
Amphetamine addiction (map05031); Huntington disease (map05016); Insulin secretion (map04911); Pathways of neurodegeneration - multiple diseases (map05022); SNARE interactions in vesicular transport (map04130); Synaptic vesicle cycle (map04721)

## Gene Ontology
Biological process: response to gravity; protein localization to membrane; positive regulation of calcium ion-dependent exocytosis; vesicle docking; insulin secretion; synaptic vesicle fusion to presynaptic active zone membrane; protein sumoylation; positive regulation of neurotransmitter secretion; vesicle fusion; exocytosis; regulation of exocytosis; intracellular protein transport; calcium ion-dependent exocytosis; positive regulation of excitatory postsynaptic membrane potential; synaptic vesicle endocytosis; neurotransmitter transport; positive regulation of exocytosis; modulation of excitatory postsynaptic potential; synaptic vesicle exocytosis; synaptic vesicle docking; SNARE complex assembly; secretion by cell; regulation of synaptic vesicle priming; regulated exocytosis; positive regulation of norepinephrine secretion; positive regulation of catecholamine secretion; hormone secretion
Cellular component: presynaptic active zone membrane; SNARE complex; synaptobrevin 2-SNAP-25-syntaxin-1a-complexin II complex; synaptobrevin 2-SNAP-25-syntaxin-1a-complexin I complex; synaptobrevin 2-SNAP-25-syntaxin-1a complex; intracellular organelle; integral component of presynaptic membrane; integral component of synaptic vesicle membrane; integral to membrane; secretory granule; glutamatergic synapse; neuron projection; nuclear membrane; presynaptic membrane; integral to plasma membrane; synaptic vesicle; synaptic vesicle membrane; axon; membrane; postsynaptic density; acrosomal vesicle; actomyosin; endomembrane system; plasma membrane; protein-containing complex
Molecular function: identical protein binding; myosin head/neck binding; myosin binding; calcium-dependent protein binding; chloride channel inhibitor activity; protein-macromolecule adaptor activity; ATP-dependent protein binding; SNARE binding; SNAP receptor activity; protein N-terminus binding; protein domain specific binding; calcium channel inhibitor activity; kinase binding; ion channel binding; protein-containing complex binding

## References
PMID 11832227, PMID 22673903, PMID 7901002, PMID 7737992, PMID 19196426, PMID 23341457, PMID 12730201, PMID 1587842, PMID 1334074, PMID 1321498, PMID 9507000, PMID 10336434, PMID 11709063, PMID 12145319, PMID 14665625, PMID 17301173, PMID 18167541, PMID 20484665, PMID 22411134, PMID 9759724, PMID 10746715, PMID 11118447, PMID 11533035, PMID 12496247, PMID 9753330, PMID 19571812, PMID 21785414, PMID 26280336